MNXR178136: CREC-RXN.c

Reaction: ATP + CREC-MONOMER = ADP + PHOSPHO-CREC
Not balanced or not checked.

The same reaction in each source database:
- ModelSEED rxn27770 (CREC-RXN.c): ATP + CREC-MONOMER = ADP + PHOSPHO-CREC
